nr4a1, nuclear receptor subfamily 4, group A, member 1 (Danio rerio)

Lipid-related gene in the LIPID MAPS Proteome Database (LMP011800). Gene ID 431720. UniProt Q6GMG3.

Synonyms: NUR77; zgc:92434
Similarity: Belongs to the nuclear hormone receptor family.
Similarity: Contains nuclear receptor DNA-binding domain.
GO function: ligand-activated sequence-specific DNA binding RNA polymerase II transcription factor activity (IEA); sequence-specific DNA binding (IEA); steroid hormone receptor activity (IEA); zinc ion binding (IEA)
GO component: nucleus (IEA)
Domains: Nuc_orph_rcpt; Nuclear hormone receptor, ligand-binding; Nuclear hormone receptor, ligand-binding, core; Steroid hormone receptor; Zinc finger, NHR/GATA-type; Zinc finger, nuclear hormone receptor-type